Pathway: UMP biosynthesis via de novo pathway
Organism: Naumovozyma castellii (Yeast) (Saccharomyces castellii)

Class: Pyrimidine metabolism

Member: Dihydroorotate dehydrogenase (fumarate), gene URA1 (NCAS_0D03520), UniProt Q6V3X0, EC 1.3.98.1
  (S)-dihydroorotate + fumarate = orotate + succinate [RHEA:30059]
  Cofactors: FMN
  Location: Cytoplasm
